NSD2: pathway-derived functional interactions
Reactome functional interaction network. Organism: Homo sapiens.

- NSD2 acts on [catalysis, shared input] RPS27A, SUMO1, SUMO2, UBA52, UBB, UBC, UBE2I.
- NSD2 is acted on by [catalysis, same complex, shared input] CHEK2.
- NSD2 is acted on by [catalysis] PPP5C, RNF4.
- NSD2 is acted on by [expression control] BHLHE40, CTCF, E2F4, E2F6, EP300, HDAC2, HEY1, HNF4A, HNF4G, JUND, MYC, RAD21, RXRA, SP1, TAL1, TCF7L2, USF1.
- NSD2 is functionally linked, without direction, to [same complex, shared input] ABRAXAS1, ATM, BABAM1, BABAM2, BARD1, BRCA1, BRCC3, DCLRE1C, H2AX, H3-4, H4C1, HERC2, KAT5, KDM4A, KDM4B, MDC1, MRE11, NBN, PAXIP1, PIAS4, RAD50, RIF1, RNF168, RNF8, TP53BP1, UBE2N, UBE2V2, UIMC1.
- NSD2 is functionally linked, without direction, to [shared input] XRCC5, XRCC6.